Regulator: FKH1
Species: Saccharomyces cerevisiae S288C
Database: Saccharomyces Genome Database
Regulator gene: YIL131C, forkhead family transcription factor FKH1

Targets (31):
- CDS1 (YBR029C), phosphatidate cytidylyltransferase
- YBR138C, uncharacterized protein
- ATG42 (YBR139W), carboxypeptidase C
- ERS1 (YCR075C), cystinosin-like protein ERS1
- EGO2 (YCR075W-A), Ego2p
- SUB2 (YDL084W), ATP-dependent RNA helicase SUB2
- DIN7 (YDR263C), exodeoxyribonuclease DIN7
- VMA8 (YEL051W), H(+)-transporting V1 sector ATPase subunit D: chromatin immunoprecipitation-PCR
- DSE1 (YER124C), Dse1p
- YPI1 (YFR003C), type 1 protein phosphatase-activating protein YPI1
- RPN11 (YFR004W), proteasome regulatory particle lid subunit RPN11
- ESP1 (YGR098C), separase
- TEL2 (YGR099W), Tel2p
- JSN1 (YJR091C), Jsn1p
- BUD4 (YJR092W), Bud4p
- DYN1 (YKR054C), dynein heavy chain
- RHO4 (YKR055W), Rho family GTPase RHO4
- BDF1 (YLR399C), chromatin-binding protein BDF1
- VMA6 (YLR447C), H(+)-transporting V0 sector ATPase subunit d: chromatin immunoprecipitation-PCR
- SPC24 (YMR117C), kinetochore-associated Ndc80 complex subunit SPC24
- SSO2 (YMR183C), syntaxin
- ADD37 (YMR184W), Add37p
- VTI1 (YMR197C), v-SNARE protein VTI1
- CIK1 (YMR198W), Cik1p
- TDA7 (YNL176C), Tda7p
- HOS3 (YPL116W), histone deacetylase
- MKK2 (YPL140C), putative mitogen-activated protein kinase kinase MKK2
- KIP2 (YPL155C), Kip2p
- NEW1 (YPL226W), New1p
- ALG5 (YPL227C), dolichyl-phosphate beta-glucosyltransferase
- FHL1 (YPR104C), Fhl1p
